MNXR164331: glyine--[glycyl-carrier protein] ligase

Reaction: a holo-[glycyl-carrier protein] + glycine + ATP = diphosphate + O-(S-glycylpantetheine-4'-phosphoryl)-L-serine residue + AMP
Mass and charge balanced.
EC numbers: 6.2.1.66 (glyine--[glycyl-carrier protein] ligase)

The same reaction in each source database:
- MetaCyc RXN-19455: glycine + a holo-[glycyl-carrier protein] + ATP => a glycyl-[glycyl-carrier protein] + AMP + diphosphate
